# The Possible Outer Membrane Secretory Protein LeoA (LeoA) Family (TC 9.B.83)

Transporter Classification Database family. Class 9: Incompletely Characterized Transport Systems; subclass 9.B: Putative transport proteins. 1 transport systems.

9.B.83.1.1  Potential secretory protein LeoA (may secrete heat labile enterotoxin (LT) from the periplasm) (Brown and Hardwidge, 2007).Gram-negative bacteriaLeoA of Escherichia coli (Q9RFR9)
Substrates: protein polypeptide chain
Protein: Q9RFR9 - LeoA - Escherichia coli - Secreted
PMIDs: 10768971
Pfam: PF01926